Pathway figure: Preparation and application of PC capsules for promoting wound healing in diabetic mice
Paper: Proanthocyanidin capsules remodel the ROS microenvironment via regulating MAPK signaling for accelerating diabetic wound healing. Shaoyin Wei, et al. Mater Today Bio. 2025 Apr;31(NA). PMC11786704, S1
Automatic matches of the figure's words to Homo sapiens gene names (unchecked): PC, TNF, SOD2, MAPK1, MAPK3, MAPK11, MAPK12, MAPK13, MAPK14, MAPK8, MAPK9, MAPK10, MICE, RAP1A, RABGEF1, TERF2IP, RAP1B, CRK, AIMP2, GRAP2, AHSA1, POLDIP2, BAX, BCL2, NOS1, NOS2, NOS3, PTGS2, MTCO2P12

Caption: Preparation and application of PC capsules for promoting wound healing in diabetic mice. (A) Schematic representation of the synthesis of PC capsules. (B) Application on diabetic mice: PC capsules are applied to the wound to enhance healing. (C) Mechanism of action: PC capsules reduce ROS, inhibit inflammation via the p38 MAPK pathway, prevent apoptosis, and then promote tissue repair
